Regulated entity: TFE3
Type: protein
Organism: Homo sapiens
Identifier: P19532
Protein name: Transcription factor E3

Curated causal relations that act on it:
CDK4 (Cyclin-dependent kinase 4) up-regulates the activity of TFE3 by phosphorylation.
  Evidence (PMID 32662822; Homo sapiens): CDK4 and CDK6 interact with TFEB and TFE3 in the nucleus We next investigated how CDK4 and CDK6 activate TFEB and TFE3 . We found that CDK4 and CDK6 interact with and phosphorylate nuclear TFEB and TFE3, thereby promoting their shuttling to the cytoplasm.

CDK6 (Cyclin-dependent kinase 6) up-regulates the activity of TFE3 by phosphorylation.
  Evidence (PMID 32662822; Homo sapiens): CDK4 and CDK6 interact with TFEB and TFE3 in the nucleus We next investigated how CDK4 and CDK6 activate TFEB and TFE3 . CDK4 and CDK6 phosphorylate TFEB and TFE3.